MNXR196644: 5-methylhex-4-enoyl-CoA dehydrogenase

Reaction: (2E)-5-Methylhexa-2,4-dienoyl-CoA + a reduced two electron carrier = 5-Methylhex-4-enoyl-CoA + Acceptor
Not balanced or not checked.
Compounds:
- (2E)-5-Methylhexa-2,4-dienoyl-CoA (MNXM1371911; seedM:cpd15172), C28H40N7O17P3S, charge -4, SMILES CC(C)=C/C=C/C(=O)SCCNC(=O)CCNC(=O)[C@H](O)C(C)(C)COP(=O)([O-])OP(=O)([O-])OC[C@@H]1O[C@@H](N2C=NC3=C(N)N=CN=C32)[C@H](O)[C@@H]1OP(=O)([O-])[O-]
- a reduced two electron carrier (MNXM36; metacycM:Donor-H2), H4*, charge 0, SMILES [H][*]([H])([H])[H]
- 5-Methylhex-4-enoyl-CoA (MNXM738155; keggC:C16470), C28H46N7O17P3S, charge 0, SMILES CC(C)=CCCC(=O)SCCNC(=O)CCNC(=O)[C@H](O)C(C)(C)COP(=O)(O)OP(=O)(O)OC[C@H]1O[C@@H](N2C=NC3=C2N=CN=C3N)[C@H](O)[C@@H]1OP(=O)(O)O
- Acceptor (MNXM8975; keggC:C00028)
EC numbers: 1.3.99.-

The same reaction in each source database:
- ModelSEED rxn22231 (5-methylhex-4-enoyl-CoA dehydrogenase; RXN-11918.c): 5-Methylhex-4-enoyl-CoA + Acceptor = (2E)-5-Methylhexa-2,4-dienoyl-CoA + Donor-H2
